Automatic matches of the figure's words to Homo sapiens gene names (unchecked): TNF, BID, BCL2, BAX, DIABLO, BIRC6, ENDOG, CAD, ROCK1

Caption: Apoptosis signaling pathway. The intrinsic and extrinsic pathways with the molecules that are involved in these pathways are represented. Molecular mechanisms of the BAX and BCL-2 including their interaction with the mitochondria can be also seen. The picture was generated by IPA Pathway Analysis software.
Paper: Interrelationships Between Apoptosis and Fertility in Bull Sperm. Sule DOGAN, et al. J Reprod Dev. 2013 Feb;59(1):18-26. PMC3943226, Fig. 1
Pathway figure: Apoptosis signaling pathway
